Itga9-Itgb1-Adam2 complex
Mammalia, CORUM

Alpha9-beta1-ADAM interactions may have a broad significance in many biological and pathological processes such as fertilization, development, and tissue remodeling.

Synonyms: integrin complex
Functions: protein binding
Purification: affinity chromatography technologies
Reference: PMID 11882657

Subunits (3):
- ITGA9: Integrin alpha-9 
- ITGB1: Integrin beta-1
- Adam2: Disintegrin and metalloproteinase domain-containing protein 2
